Relations of Homo sapiens UGT2B10 in KEGG, through Pathway Commons
These relations were computed from reaction records, so a cited paper may support only one of the underlying steps.

UGT2B10 catalyses a step that follows the step catalysed by ENTPD3; EXTL3; GBGT1; GCNT3; GCNT4; PLOD3; PNPT1.
UGT2B10 catalyses a step that precedes the step catalysed by AK3; ENTPD3; ENTPD5; EXTL3; GBGT1; GCNT3; GCNT4; PLOD3; PNPT1.